MNXR126670: Ceramide-3 synthase (24C)

Reaction: H(+) + N-tetracosanoyl-(4R)-hydroxysphinganine + O2 + NADPH = NADP(+) + N-(2-hydroxytetracosanoyl)-(4R)-hydroxysphinganine + H2O
Mass and charge balanced.
Compounds:
- H(+) (MNXM1; mnx:PROTON), H, charge 1, SMILES [H+]
- N-tetracosanoyl-(4R)-hydroxysphinganine (MNXM64019; chebi:52979), C42H85NO4, charge 0, SMILES CCCCCCCCCCCCCCCCCCCCCCCC(=O)N[C@@H](CO)[C@H](O)[C@H](O)CCCCCCCCCCCCCC
- O2 (MNXM735438; chebi:15379), O2, charge 0, SMILES O=O
- NADPH (MNXM738702; chebi:57783), C21H26N7O17P3, charge -4, SMILES NC(=O)C1=CN([C@@H]2O[C@H](COP(=O)([O-])OP(=O)([O-])OC[C@H]3O[C@@H](N4C=NC5=C4N=CN=C5N)[C@H](OP(=O)([O-])[O-])[C@@H]3O)[C@@H](O)[C@H]2O)C=CC1
- NADP(+) (MNXM5; chebi:58349), C21H25N7O17P3, charge -3, SMILES NC(=O)C1=CC=C[N+]([C@@H]2O[C@H](COP(=O)([O-])OP(=O)([O-])OC[C@H]3O[C@@H](N4C=NC5=C4N=CN=C5N)[C@H](OP(=O)([O-])[O-])[C@@H]3O)[C@@H](O)[C@H]2O)=C1
- N-(2-hydroxytetracosanoyl)-(4R)-hydroxysphinganine (MNXM63174; chebi:52373), C42H85NO5, charge 0, SMILES CCCCCCCCCCCCCCCCCCCCCCC(O)C(=O)N[C@@H](CO)[C@H](O)[C@H](O)CCCCCCCCCCCCCC
- H2O (WATER; mnx:WATER), H2O, charge 0, SMILES [H]O[H]

The same reaction in each source database:
- Rhea 33667: N-tetracosanoyl-(4R)-hydroxysphinganine + NADPH + O2 + H(+) = N-(2-hydroxytetracosanoyl)-(4R)-hydroxysphinganine + NADP(+) + H2O
- ModelSEED rxn09601 (Ceramide-3 synthase (24C); CERS324): NADPH + O2 + H+ + Ceramide-2 Phytosphingosine:n-C24:0) = H2O + NADP + Ceramide-3 Phytosphingosine:n-C24:0OH)
